Reaction: oxidized coenzyme F420-(gamma-L-Glu)(n) (MNXM1088840) + D-glucose 6-phosphate (MNXM1364111) = reduced coenzyme F420-(gamma-L-Glu)(n) (MNXM1088898) + 6-phospho-D-glucono-1,5-lactone (MNXM1104491)
Not balanced or not checked.
Compounds:
- oxidized coenzyme F420-(gamma-L-Glu)(n) (MNXM1088840; rheaP:12939)
- D-glucose 6-phosphate (MNXM1364111; chebi:61548), C6H11O9P, charge -2, SMILES O=P([O-])([O-])OC[C@H]1OC(O)[C@H](O)[C@@H](O)[C@@H]1O
- reduced coenzyme F420-(gamma-L-Glu)(n) (MNXM1088898; rheaP:14378)
- 6-phospho-D-glucono-1,5-lactone (MNXM1104491; chebi:57955), C6H9O9P, charge -2, SMILES O=C1O[C@H](COP(=O)([O-])[O-])[C@@H](O)[C@H](O)[C@H]1O

The same reaction in each source database:
- Rhea: oxidized coenzyme F420-(gamma-L-Glu)(n) + D-glucose 6-phosphate + H(+) = 6-phospho-D-glucono-1,5-lactone + reduced coenzyme F420-(gamma-L-Glu)(n)

Names: glucose-6-phosphate dehydrogenase (coenzyme-F420)
EC numbers: 1.1.98.2 (glucose-6-phosphate dehydrogenase (coenzyme-F420))
Source identifiers: Rhea 27294
MetaNetX MNXR166494
